# 5-Deoxyleucopelargonidin
KEGG compound C16415

## Properties
- Formula: C15H14O5
- Exact mass: 274.0841
- Mol weight: 274.27

## Reactions
- 5-Deoxyleucopelargonidin + NADP+ <=> Garbanzol + NADPH + H+ (R07998, EC 1.1.1.219)
- 5-Deoxyleucopelargonidin <=> Garbanzol (R08000)

## Pathways
- Flavonoid biosynthesis (map00941)

## Classification
- Lipids > PK  Polyketides > PK12 Flavonoids > PK1202 Flavans, Flavanols and Leucoanthocyanidins
- Phytochemical compounds > Flavonoids > Flavonoids > Flavan 3,4-diols

## Cross-references
- PubChem: 47205713
- ChEBI: 80488
- KNApSAcK: C00020071
- NIKKAJI: J2.802.589K
